Tryptophan metabolism in Shigella dysenteriae Sd197
Subsystem of iSDY_1059, a genome-scale metabolic model of Shigella dysenteriae Sd197. It holds 1 reaction and 1 gene.

1. Tryptophan transaminase, EC 2.6.1.27
   2-Oxoglutarate + L-Tryptophan <=> L-Glutamate + Indolepyruvate C11H8NO3  (cytosol)
   Genes: tyrB